Hexachlorobenzene
Coturnix japonica, Comparative Toxicogenomics Database, MeSH D006581

Hexachlorobenzene results in increased expression of mRNA:
- CYP1A1 (PMID 22227438)
